Organism: Homo sapiens
Source: DIANA-TarBase

Experimentally supported targets (17):
AHNAK, BTG2, CCND2, EGR2, HIPK1, HLA-DQA1, PRKAB2, PRKAR1A, QSER1, RBM27, RNF6, RWDD2A, SFXN1, SYPL1, TM9SF2, TNRC6B, ZNF468

microRNA: hsa-miR-3143
